Organism: Homo sapiens
EC: 2.4.99.-

Reactions catalysed
Cytidine monophosphate N-acetylneuraminic acid + GT1b => Cytidine monophosphate + GQ1bα
Cytidine monophosphate N-acetylneuraminic acid + GT1a => Cytidine monophosphate + GT1aα
Cytidine monophosphate N-acetylneuraminic acid + GD1a => Cytidine monophosphate + GT1aα
Cytidine monophosphate N-acetylneuraminic acid + GM1b => Cytidine monophosphate + GD1α

Function
Alpha-2,6-sialyltransferase involved in the synthesis of alpha-series gangliosides. Has activity toward GD1a, GT1b and GM1b. Has no activity toward glycoproteins. Responsible for the biosynthesis of DSGG (disialylgalactosylgloboside) from MSGG (monosialylgalactosylgloboside) in normal and malignant kidney. Participates in the synthesis of disialyl Lewis a (Le(a)), a representative tumor-associated antigen in cancers of the pancreas and colon, in colon tissues

Enzyme or complex: Alpha-N-acetylgalactosaminide alpha-2,6-sialyltransferase 6 (ST6GALNAC6, UniProt Q969X2)